SynGO synapse annotation of Prkn
GO-CAM causal activity model. Organism: Mus musculus.
Rationale: Fig.1: "Effect of Parkin dysfunction on Syt11 accumulation" - "Furthermore, the parkin-mediated decrease of Syt11 level was prevented by 12-h pretreatment with the proteasome inhibitor MG132 (Fig. 1d), confirming that parkin-mediated Syt11 degradation occurs through the proteasome pathway." [Fig.5: "Syt11 inhibits vesicle pool replenishment in dopaminergic neurons"] Fig.7: "Syt11 knockdown rescues parkin knockdown-induced deficits in DA release and motor behavior." Fig.8: "Expression of Syt11 in dopaminergic neurons is critical for parkin to mediate DA release and motor deficits." Note: Syt11 is a known regulator of dopamine SV endocytosis.. Experimental description: - "Mice were housed in the animal facility with a maximum of five mice per cage ..."

Annotated activities:
1. activity of Prkn [RNAi, cell fractionation, cell-based assay, direct assay, over expression analysis, qualitative western immunoblotting, voltammetry: PMID 29311685]
   part of: regulation of synaptic vesicle endocytosis (occurs in dopaminergic synapse (part of striatum)) [PMID 29311685]

Gene products: Prkn